One subsystem of OptFlux repository model iCyj826, a genome-scale metabolic model of an organism that the file does not name: 55 reactions and 50 genes.
The model file names no subsystems; reactions are grouped by the subsystem or pathway that their identifiers have in BiGG, VMH, KEGG or MetaCyc, so a group may be only a fragment of its pathway.

1. 5-Aminolevulinate hydro-lyase(adding 5-aminolevulinate and, EC 4.2.1.24
   2 5-Aminolevulinate → 2 H2O + H+ + Porphobilinogen  (cytosol)
   Genes: Cyan7822_0201

2. Porphobilinogen ammonia-lyase (polymerizing), EC 2.5.1.61
   H2O + 4 Porphobilinogen → 4 NH3 + Hydroxymethylbilane  (cytosol)
   Genes: Cyan7822_4955

3. Hydroxymethylbilane hydro-lyase(cyclizing), EC 4.2.1.75
   Hydroxymethylbilane → H2O + UroporphyrinogenIII  (cytosol)
   Genes: Cyan7822_4228

4. S-Adenosyl-L-methionine:uroporphyrin-III C-methyltransferase, EC 2.1.1.107
   2 S-Adenosyl-L-methionine + UroporphyrinogenIII → 2 H+ + 2 S-Adenosyl-homocysteine + Precorrin 2  (cytosol)
   Genes: Cyan7822_3794 or Cyan7822_4228

5. precorrin-3B C17-methyltransferase, EC 2.1.1.131
   S-Adenosyl-L-methionine + Precorrin 3A ⇌ H+ + S-Adenosyl-homocysteine + Cobalt-precorrin 4  (cytosol)
   Genes: Cyan7822_4391

6. cobalt-precorrin-4 methyltransferase, EC 2.1.1.133
   S-Adenosyl-L-methionine + Cobalt-precorrin 4 ⇌ S-Adenosyl-homocysteine + Cobalt-precorrin 5  (cytosol)
   Genes: Cyan7822_0587

7. S-Adenosyl-L-methionine:uroporphyrin-III C-methyltransferase, EC 2.1.1.107
   NAD + Precorrin 2 ⇌ NADH + H+ + Sirohydrochlorin  (cytosol)
   Genes: Cyan7822_3794 or Cyan7822_4228

8. sirohydrochlorin cobalt-lyase, EC 4.99.1.3
   2 H+ + Sirohydrochlorin + Co2+ ⇌ Precorrin 2  (cytosol)
   Genes: Cyan7822_0213

9. S-adenosyl-L-methionine:cobalt-factor-II C20-methyltransferase, EC 2.1.1.130
   S-Adenosyl-L-methionine + Precorrin 2 → H+ + S-Adenosyl-homocysteine + Precorrin 3A  (cytosol)
   Genes: Cyan7822_2002

10. Uroporphyrinogen-III carboxy-lyase, EC 4.1.1.37
   4 H+ + UroporphyrinogenIII → 4 CO2 + CoproporphyrinogenIII  (cytosol)
   Genes: Cyan7822_1006

11. Coproporphyrinogen:oxygen oxidoreductase(decarboxylating), EC 1.3.3.3
   O2 + 2 H+ + CoproporphyrinogenIII → 2 H2O + 2 CO2 + ProtoporphyrinogenIX  (cytosol)
   Genes: Cyan7822_1765

12. Protoporphyrin ferro-lyase, EC 4.99.1.1
   Fe2+ + Protoporphyrin → 2 H+ + Heme  (cytosol)
   Genes: Cyan7822_3652 or Cyan7822_2265

13. protoheme IX farnesyltransferase, EC 2.5.1.-
   H2O + Heme + Farnesyldiphosphate ⇌ PPi + hemeO  (cytosol)
   Genes: Cyan7822_5082

14. rxn06456
   Hemoglobin ⇌ Heme + Globin  (cytosol)

15. (S)-4-Amino-5-oxopentanoate 4,5-aminomutase, EC 5.4.3.8
   5-Aminolevulinate ⇌ L-Glutamate1-semialdehyde  (cytosol)
   Genes: Cyan7822_2823

16. Mg-protoporphyrin IX magnesium-lyase, EC 6.6.1.1
   H2O + ATP + Protoporphyrin + Mg → 2 H+ + ADP + Phosphate + Mg-protoporphyrin IX  (cytosol)
   Genes: Cyan7822_0578

17. S-adenosyl-L-methionine:magnesium-protoporphyrin-IX, EC 2.1.1.11
   S-Adenosyl-L-methionine + Mg-protoporphyrin IX → S-Adenosyl-homocysteine + Mg-Protoporphyrin IX 13-monomethyl ester  (cytosol)
   Genes: Cyan7822_2074

18. magnesium-protoporphyrin-IX 13-monomethyl ester,NADPH:oxygen, EC 1.14.13.81
   O2 + H+ + NADPH + Mg-Protoporphyrin IX 13-monomethyl ester → H2O + NADP + 13(1)-Hydroxy-Mg-protoporphyrin IX 13-monomethyl ester  (cytosol)
   Genes: (Cyan7822_5395) or (Cyan7822_4263)

19. magnesium-protoporphyrin-IX 13-monomethyl ester,NADPH:oxygen, EC 1.14.13.81
   O2 + H+ + NADPH + 13(1)-Hydroxy-Mg-protoporphyrin IX 13-monomethyl ester → 2 H2O + NADP + 13(1)-Oxo-Mg-protoporphyrin IX 13-monomethyl ester  (cytosol)
   Genes: (Cyan7822_5395) or (Cyan7822_4263)

20. magnesium-protoporphyrin-IX 13-monomethyl ester,NADPH:oxygen, EC 1.14.13.81
   O2 + H+ + NADPH + 13(1)-Oxo-Mg-protoporphyrin IX 13-monomethyl ester → 2 H2O + NADP + Divinylprotochlorophyllide  (cytosol)
   Genes: (Cyan7822_5395) or (Cyan7822_4263)

21. chlorophyllide-a:NADP+ oxidoreductase, EC 1.3.1.75
   H+ + NADPH + Divinylprotochlorophyllide → NADP + Protochlorophyllide  (cytosol)
   Genes: Cyan7822_1842

22. protochlorophyllide reductase, EC 1.3.1.33
   H+ + NADPH + Protochlorophyllide → NADP + Chlorophyllide  (cytosol)
   Genes: Cyan7822_2743

23. chlorophyllide-a:phytyl-diphosphate phytyltransferase, EC 2.5.1.62
   H+ + Chlorophyllide + Phytyl diphosphate ⇌ PPi + Chlorophyll a  (cytosol)
   Genes: Cyan7822_3054

24. protochlorophyllide reductase, EC 1.18.-.-
   3 H2O + 2 ATP + Protochlorophyllide ⇌ 0.5 O2 + H+ + 2 ADP + 2 Phosphate + Chlorophyllide  (cytosol)
   Genes: Cyan7822_0387 and Cyan7822_5367 and Cyan7822_5364

25. chlorophyllide-a:NADP+ oxidoreductase, EC 1.3.1.75
   H+ + NADPH + Divinyl chlorophyllide a ⇌ NADP + Chlorophyllide  (cytosol)
   Genes: Cyan7822_1842

26. precorrin-6Y:NADP+ oxidoreductase, EC 1.3.1.54
   H+ + NADPH + Precorrin 6A → NADP + Precorrin 6B  (cytosol)
   Genes: Cyan7822_1600

27. S-Adenosyl-L-methionine:1-precorrin-6Y C5,15-methyltransferase, EC 2.1.1.132
   2 S-Adenosyl-L-methionine + Precorrin 6B → 2 H+ + CO2 + 2 S-Adenosyl-homocysteine + Precorrin 8  (cytosol)
   Genes: Cyan7822_2679

28. Precorrin 8X 11,12-methylmutase, EC 5.4.1.2
   H+ + Precorrin 8 → Hydrogenobyrinate  (cytosol)
   Genes: Cyan7822_3293 or Cyan7822_2678

29. hydrogenobyrinic acid a,c-diamide synthase, EC 6.3.5.9
   2 H2O + 2 ATP + 2 L-Glutamine + Hydrogenobyrinate → 2 L-Glutamate + 2 H+ + 2 ADP + 2 Phosphate + Hydrogenobyrinate diamide  (cytosol)
   Genes: Cyan7822_4175

30. L-Glutamate:tRNA(Glu) ligase (AMP-forming), EC 6.1.1.17
   L-Glutamate + ATP + tRNA-Glu → PPi + AMP + L-Glutamyl-tRNA-Glu  (cytosol)
   Genes: Cyan7822_1844

31. L-glutamate-semialdehyde: NADP+, EC 1.2.1.70
   H+ + NADPH + L-Glutamyl-tRNA-Glu → NADP + tRNA-Glu + L-Glutamate1-semialdehyde  (cytosol)
   Genes: Cyan7822_2918

32. Cobyrinic acid A,C-diamide synthase, EC 6.3.1.-
   2 H2O + 2 ATP + 2 L-Glutamine + Cobyrinate ⇌ 2 L-Glutamate + 2 H+ + 2 ADP + 2 Phosphate + Cob(II)yrinate diamide  (cytosol)
   Genes: Cyan7822_4175

33. hydrogenobyrinic-acid-a,c-diamide:cobalt cobalt-ligase (ADP-forming), EC 6.6.1.2
   H2O + ATP + Co2+ + Hydrogenobyrinate diamide → 3 H+ + ADP + Phosphate + Cob(II)yrinate diamide  (cytosol)
   Genes: Cyan7822_5481

34. S-Adenosyl-L-methionine:precorrin-3B C17-methyltransferase, EC 2.1.1.131
   S-Adenosyl-L-methionine + Precorrin 3B → 2 H+ + S-Adenosyl-homocysteine + Precorrin 4  (cytosol)
   Genes: Cyan7822_4391

35. S-adenosyl-L-methionine:precorrin-4 C11 methyltransferase, EC 2.1.1.133
   S-Adenosyl-L-methionine + Precorrin 4 → H+ + S-Adenosyl-homocysteine + Precorrin 5  (cytosol)
   Genes: Cyan7822_0587

36. ATP:cob(I)yrinic acid-a,c-diamide Cobeta-adenosyltransferase, EC 2.5.1.17
   ATP + Cob(I)yrinate diamide → H+ + Triphosphate + Adenosyl cobyrinate diamide  (cytosol)
   Genes: Cyan7822_2747

37. adenosylcobyric acid synthase (glutamine-hydrolysing), EC 6.3.5.10
   4 H2O + 4 ATP + 4 L-Glutamine + Adenosyl cobyrinate diamide → 4 L-Glutamate + 4 H+ + 4 ADP + 4 Phosphate + Adenosylcobyric acid  (cytosol)
   Genes: Cyan7822_0287

38. adenosylcobinamide amidohydrolase, EC 3.5.1.90
   Adenosylcobyric acid + 1-Aminopropan-2-ol → H2O + Adenosyl cobinamide  (cytosol)
   Genes: Cyan7822_2851

39. Adenosyl cobinamide kinase, EC 2.7.1.156
   ATP + Adenosyl cobinamide → H+ + ADP + Adenosyl cobinamide phosphate  (cytosol)
   Genes: Cyan7822_3156

40. Adenosyl cobinamide phosphate guanyltransferase, EC 2.7.7.62
   H+ + GTP + Adenosyl cobinamide phosphate → PPi + Adenosylcobinamide-GDP  (cytosol)
   Genes: Cyan7822_3156

41. Adenosylcobalamin 5'-phosphate synthase, EC 2.7.8.26
   Adenosylcobinamide-GDP + alpha-Ribazole → GMP + Calomide  (cytosol)
   Genes: Cyan7822_0780

42. adenosylcobyric acid:(R)-1-aminopropan-2-yl phosphate ligase, EC 6.3.1.10
   ATP + Adenosylcobyric acid + (R)-1-Aminopropan-2-yl phosphate → 2 H+ + ADP + Phosphate + Adenosyl cobinamide phosphate  (cytosol)
   Genes: Cyan7822_2851

43. adenosylcobyric acid:(R)-1-aminopropan-2-ol ligase (ADP-forming), EC 6.3.1.10
   ATP + Adenosylcobyric acid + 1-Aminopropan-2-ol → H+ + ADP + Phosphate + Adenosyl cobinamide  (cytosol)
   Genes: Cyan7822_2851

44. precorrin-6A reductase, EC 1.3.1.54
   H+ + NADPH + Cobalt-precorrin 6 ⇌ NADP + Cobalt-precorrin 6B  (cytosol)
   Genes: Cyan7822_1600

45. precorrin-8X methylmutase, EC 5.4.1.2
   Cobalt-precorrin 8 ⇌ Cobyrinate  (cytosol)
   Genes: Cyan7822_3293 or Cyan7822_2678

46. Hemoglobin:oxygen oxidoreductase (alpha-methylene-oxydizing,, EC 1.14.99.3
   3 O2 + FADH2 + Hemoglobin → 3 H2O + FAD + fe3 + CO + Biliverdin + Globin  (cytosol)
   Genes: Cyan7822_4262 or Cyan7822_0292

47. (3Z)-phycocyanobilin:ferredoxin oxidoreductase, EC 1.3.7.5
   4 H+ + 2 Reduced ferredoxin + Biliverdin ⇌ 2 Oxidized ferredoxin + (3Z)-Phycocyanobilin  (cytosol)
   Genes: Cyan7822_1827

48. Bilirubin:NADP+ oxidoreductase, EC 1.3.1.24
   H+ + NADPH + Biliverdin → NADP + Bilirubin  (cytosol)
   Genes: Cyan7822_0090

49. Bilirubin:NAD+ oxidoreductase, EC 1.3.1.24
   NADH + H+ + Biliverdin → NAD + Bilirubin  (cytosol)
   Genes: Cyan7822_0090

50. 15,16-dihydrobiliverdin:ferredoxin oxidoreductase, EC 1.3.7.2
   2 H+ + Biliverdin + Reducedferredoxin ⇌ 15,16-Dihydrobiliverdin + Oxidizedferredoxin  (cytosol)
   Genes: Cyan7822_4038

51. (3Z)-phycoerythrobilin:ferredoxin oxidoreductase, EC 1.3.7.3
   2 H+ + Reducedferredoxin + 15,16-Dihydrobiliverdin ⇌ Oxidizedferredoxin + (3Z)-Phycoerythrobilin  (cytosol)
   Genes: Cyan7822_4039

52. Fe(II):oxygen oxidoreductase, EC 1.16.3.1
   O2 + 4 H+ + 4 Fe2+ ⇌ 2 H2O + 4 fe3  (cytosol)
   Genes: Cyan7822_1872 or Cyan7822_2648 or Cyan7822_3527

53. L-threonine-O-3-phosphate carboxy-lyase, EC 4.1.1.81
   H+ + L-Threonine phosphate → CO2 + (R)-1-Aminopropan-2-yl phosphate  (cytosol)
   Genes: Cyan7822_1040

54. Nicotinate-nucleotide:dimethylbenzimidazole, EC 2.4.2.21
   Nicotinate ribonucleotide + Dimethylbenzimidazole ⇌ H+ + Niacin + alpha-Ribazole 5'-phosphate  (cytosol)
   Genes: Cyan7822_3653

55. alpha-ribazole 5-phosphate phosphatase, EC 3.1.3.73
   H2O + alpha-Ribazole 5'-phosphate → H+ + Phosphate + alpha-Ribazole  (cytosol)
   Genes: Cyan7822_3701 or Cyan7822_5547

Genes: Cyan7822_1844, Cyan7822_0201, Cyan7822_4955, Cyan7822_3652, Cyan7822_2265, Cyan7822_2823, Cyan7822_4228, Cyan7822_3794, Cyan7822_1006, Cyan7822_1765, Cyan7822_2743, Cyan7822_0578, Cyan7822_2002, Cyan7822_2074, Cyan7822_2679, Cyan7822_1600, Cyan7822_3293, Cyan7822_2678, Cyan7822_4391, Cyan7822_0587, Cyan7822_2747, Cyan7822_3156, Cyan7822_0287, Cyan7822_0213, Cyan7822_5395, Cyan7822_4263, Cyan7822_3054, Cyan7822_4262, Cyan7822_0292, Cyan7822_2918, Cyan7822_1827, Cyan7822_0780, Cyan7822_2851, Cyan7822_5481, Cyan7822_0387, Cyan7822_5367, Cyan7822_5364, Cyan7822_5082, Cyan7822_4175, Cyan7822_0090, Cyan7822_1040, Cyan7822_1842, Cyan7822_1872, Cyan7822_2648, Cyan7822_3527, Cyan7822_3653, Cyan7822_3701, Cyan7822_5547, Cyan7822_4038, Cyan7822_4039

Subsystem: Porphyrin and chlorophyll metabolism